Caption: Modulation of the PI3K / Akt signaling pathway is proposed to be responsible for improved cell growth and reduced apoptosis seen with transplanted PHLDA3-deficient islets under hypoxic conditions.
Paper: Pleckstrin homology-like domain family A, member 3 (PHLDA3) deficiency improves islets engraftment through the suppression of hypoxic damage. Naoaki Sakata, et al. PLoS One. 2017;12(11):e0187927. PMC5679611, F6
Pathway figure: Pleckstrin homology-like domain family A, member 3 (PHLDA3) deficiency improves islets engraftment through the suppression of hypoxic damage
